MNXR112421: dTDP-4-dehydro-2,6-dideoxy-alpha-D-glucose hydro-lyase (dTDP-2,3,6-trideoxy-alpha-D-hexopyranose-forming)

Reaction: a reduced ferredoxin [iron-sulfur] cluster (MNXM169) + dTDP-4-dehydro-2,6-dideoxy-alpha-D-glucose (MNXM5728) = an oxidized ferredoxin [iron-sulfur] cluster (MNXM178) + dTDP-4-dehydro-2,3,6-trideoxy-alpha-D-hexopyranose (MNXM7332) + H2O (WATER)
Not balanced or not checked.
Compounds:
- a reduced ferredoxin [iron-sulfur] cluster (MNXM169; metacycM:Reduced-ferredoxins), Fe2S2*8, charge 1, SMILES [*][*][Fe+2]1([*][*])[S-2][Fe+3]([*][*])([*][*])[S-2]1
- dTDP-4-dehydro-2,6-dideoxy-alpha-D-glucose (MNXM5728; chebi:84537), C16H22N2O14P2, charge -2, SMILES CC1=CN([C@H]2C[C@H](O)[C@@H](COP(=O)([O-])OP(=O)([O-])O[C@@H]3C[C@@H](O)C(=O)[C@@H](C)O3)O2)C(=O)NC1=O
- an oxidized ferredoxin [iron-sulfur] cluster (MNXM178; metacycM:Oxidized-ferredoxins), Fe2S2*8, charge 2, SMILES [*][*][Fe+3]1([*][*])[S-2][Fe+3]([*][*])([*][*])[S-2]1
- dTDP-4-dehydro-2,3,6-trideoxy-alpha-D-hexopyranose (MNXM7332; chebi:90944), C16H22N2O13P2, charge -2, SMILES CC1=CN([C@H]2C[C@H](O)[C@@H](COP(=O)([O-])OP(=O)([O-])O[C@@H]3CCC(=O)[C@@H](C)O3)O2)C(=O)NC1=O
- H2O (WATER; mnx:WATER), H2O, charge 0, SMILES [H]O[H]
EC numbers: 4.2.1.164 (dTDP-4-dehydro-2,6-dideoxy-D-glucose 3-dehydratase)

The same reaction in each source database:
- KEGG R08930 (dTDP-4-dehydro-2,6-dideoxy-alpha-D-glucose hydro-lyase (dTDP-2,3,6-trideoxy-alpha-D-hexopyranose-forming)): dTDP-4-oxo-2,6-dideoxy-D-glucose + Reduced ferredoxin + H+ <=> dTDP-4-oxo-2,3,6-trideoxy-D-glucose + H2O + Oxidized ferredoxin
